Dendritic cell-mediated chronic low-grade inflammation is regulated by the RAGE-TLR4-PKCB1 signaling pathway in diabetic atherosclerosis
Dendritic cell-mediated chronic low-grade inflammation is regulated by the RAGE-TLR4-PKCβ1 signaling pathway in diabetic atherosclerosis. Liding Zhao, et al. Mol Med. 2022;28:4. PMC8780245, F7

RAGE-TLR4-pPKCβ1 signal pathway diagram. After AGEs was combined with RAGE, the expression of RAGE was up-regulated and PKCβ1 was activated together with TLR4, phosphorylated PKCβ1 was transferred from the cytoplasm to the membrane, and formed RAGE-TLR4-pPKCβ1 complex, then activated the TLR4 signaling pathway through the phosphorylation of IRAK4, which promoted the phosphorylation of NF-κB, and further promoted the immune maturation of dendritic cells and the expression of inflammatory factors

Automatic matches of the figure's words to Homo sapiens gene names (unchecked): TIRAP, MYD88, TOLLIP, IRAK1, TRAF6, RELA
